Pathway: prostaglandin biosynthesis
Organism: Trypanosoma cruzi (strain CL Brener)

Class: Lipid metabolism

Member: 9,11-endoperoxide prostaglandin H2 reductase, gene Tc00.1047053511287.49, UniProt Q4DJ07, EC 1.1.1.-
  prostaglandin F2alpha + NADP(+) = prostaglandin H2 + NADPH + H(+) [RHEA:45312]
  Location: Cytoplasm
  Function: Catalyzes the NADP-dependent formation of prostaglandin F2-alpha from prostaglandin H2. Also has aldo/ketoreductase activity towards the synthetic substrates 9,10-phenanthrenequinone and p-nitrobenzaldehyde.
